Pathway: pyridoxal 5'-phosphate biosynthesis
Organism: Streptococcus pneumoniae (strain Hungary19A-6)

Class: Cofactor biosynthesis

Member: Pyridoxal 5'-phosphate synthase subunit PdxS, gene pdxS (SPH_1584), UniProt B1ICP9, EC 4.3.3.6
  aldehydo-D-ribose 5-phosphate + D-glyceraldehyde 3-phosphate + L-glutamine = pyridoxal 5'-phosphate + L-glutamate + phosphate + 3 H2O + H(+) [RHEA:31507]
  Evidence for the pathway: by sequence model
Member: Pyridoxal 5'-phosphate synthase subunit PdxT, gene pdxT (SPH_1583), UniProt B1ICP8, EC 4.3.3.6, 3.5.1.2
  aldehydo-D-ribose 5-phosphate + D-glyceraldehyde 3-phosphate + L-glutamine = pyridoxal 5'-phosphate + L-glutamate + phosphate + 3 H2O + H(+) [RHEA:31507]
  L-glutamine + H2O = L-glutamate + NH4(+) [RHEA:15889]
  Evidence for the pathway: by sequence model
